benzophenone
Xenopus laevis, Comparative Toxicogenomics Database, MeSH C047723

Benzophenone results in increased expression of mRNA:
- THIBZ.S (PMID 35164063)

Interactions in context:
- benzophenone inhibits the reaction [Triiodothyronine results in increased expression of THIBZ.S mRNA] (PMID 35164063)
